iEcE24377_1341: Biomass and maintenance functions
Organism: Escherichia coli O139:H28 str. E24377A
4 reactions and 2 genes.

reaction | equation | compartment | EC | gene rule | PMID
E. coli biomass objective function (iJO1366) - WT - with 53.95 GAM estimate | 0.000223 10-Formyltetrahydrofolate [cytosol] + 0.000223 2-Demethylmenaquinol 8 [cytosol] + 2.5e-05 [2Fe-2S] iron-sulfur cluster [cytosol] + 0.000248 [4Fe-4S] iron-sulfur cluster [cytosol] + 0.000223 5-Methyltetrahydrofolate [cytosol] + 0.000279 Acetyl-CoA [cytosol] + 0.000223 Adenosylcobalamin [cytosol] + 0.499149 L-Alanine [cytosol] + 0.000223 S-Adenosyl-L-methionine [cytosol] + 0.28742 L-Arginine [cytosol] + 0.234232 L-Asparagine [cytosol] + 0.234232 L-Aspartate [cytosol] + 54.12 ATP [cytosol] + 0.000116 Bis-molybdopterin guanine dinucleotide [cytosol] + 2e-06 Biotin [cytosol] + 0.004952 Calcium [cytosol] + 0.000223 Chorismate [cytosol] + 0.004952 Chloride [cytosol] + 0.002944 Cardiolipin (tetrahexadecanoyl, n-C16:0) [periplasm] + 0.00229 Cardiolipin (tetrahexadec-9-enoyl, n-C16:1) [periplasm] + 0.00118 Cardiolipin (tetraoctadec-11-enoyl, n-C18:1) [periplasm] + 0.000168 Coenzyme A [cytosol] + 2.4e-05 Co2+ [cytosol] + 0.008151 Core oligosaccharide lipid A [extracellular space] + 0.129799 CTP [cytosol] + 0.000674 Copper [cytosol] + 0.088988 L-Cysteine [cytosol] + 0.024805 DATP [cytosol] + 0.025612 DCTP [cytosol] + 0.025612 DGTP [cytosol] + 0.024805 DTTP [cytosol] + 0.000223 Enterochelin [cytosol] + 0.000223 Flavin adenine dinucleotide oxidized [cytosol] + 0.006388 Fe2+ [cytosol] + 0.007428 Iron (Fe3+) [cytosol] + 0.255712 L-Glutamine [cytosol] + 0.255712 L-Glutamate [cytosol] + 0.595297 Glycine [cytosol] + 0.154187 Glycogen [cytosol] + 0.000223 Reduced glutathione [cytosol] + 0.209121 GTP [cytosol] + 48.7529 H2O [cytosol] + 0.000223 Heme O [cytosol] + 0.092056 L-Histidine [cytosol] + 0.282306 L-Isoleucine [cytosol] + 0.18569 Potassium [cytosol] + 0.437778 L-Leucine [cytosol] + 3e-06 Lipoate (protein bound) [cytosol] + 0.333448 L-Lysine [cytosol] + 3.1e-05 Malonyl CoA [cytosol] + 0.149336 L-Methionine [cytosol] + 0.008253 Magnesium [cytosol] + 0.000223 5,10-Methylenetetrahydrofolate [cytosol] + 0.000658 Manganese [cytosol] + 7e-06 Molybdate [cytosol] + 7e-06 Molybdopterin cytosine dinucleotide [cytosol] + 7e-06 Molybdopterin guanine dinucleotide [cytosol] + 0.000223 Menaquinol 8 [cytosol] + 0.001345 Two linked disacharide tripeptide murein units (uncrosslinked, middle of chain) [periplasm] + 0.000605 Two disacharide linked murein units, tripeptide crosslinked tetrapeptide (A2pm->D-ala) (middle of chain) [periplasm] + 0.005381 Two linked disacharide tetrapeptide murein units (uncrosslinked, middle of chain) [periplasm] + 0.005448 Two disacharide linked murein units, tetrapeptide corsslinked tetrapeptide (A2pm->D-ala) (middle of chain) [periplasm] + 0.000673 Three disacharide linked murein units (tetrapeptide crosslinked tetrapeptide (A2pm->D-ala) & tetrapeptide corsslinked tetrapeptide (A2pm->D-ala)) (middle of chain) [periplasm] + 0.001787 Nicotinamide adenine dinucleotide [cytosol] + 4.5e-05 Nicotinamide adenine dinucleotide - reduced [cytosol] + 0.000112 Nicotinamide adenine dinucleotide phosphate [cytosol] + 0.000335 Nicotinamide adenine dinucleotide phosphate - reduced [cytosol] + 0.012379 Ammonium [cytosol] + 0.000307 Nickel [cytosol] + 0.012366 Phosphatidylethanolamine (dihexadecanoyl, n-C16:0) [cytosol] + 0.031798 Phosphatidylethanolamine (dihexadecanoyl, n-C16:0) [periplasm] + 0.009618 Phosphatidylethanolamine (dihexadec-9enoyl, n-C16:1) [cytosol] + 0.024732 Phosphatidylethanolamine (dihexadec-9enoyl, n-C16:1) [periplasm] + 0.004957 Phosphatidylethanolamine (dioctadec-11-enoyl, n-C18:1) [cytosol] + 0.012747 Phosphatidylethanolamine (dioctadec-11-enoyl, n-C18:1) [periplasm] + 0.005707 Phosphatidylglycerol (dihexadecanoyl, n-C16:0) [cytosol] + 0.004892 Phosphatidylglycerol (dihexadecanoyl, n-C16:0) [periplasm] + 0.004439 Phosphatidylglycerol (dihexadec-9-enoyl, n-C16:1) [cytosol] + 0.003805 Phosphatidylglycerol (dihexadec-9-enoyl, n-C16:1) [periplasm] + 0.002288 Phosphatidylglycerol (dioctadec-11-enoyl, n-C18:1) [cytosol] + 0.001961 Phosphatidylglycerol (dioctadec-11-enoyl, n-C18:1) [periplasm] + 0.180021 L-Phenylalanine [cytosol] + 0.000223 Protoheme [cytosol] + 0.214798 L-Proline [cytosol] + 0.03327 Putrescine [cytosol] + 0.000223 Pyridoxal 5'-phosphate [cytosol] + 0.000223 Ubiquinol-8 [cytosol] + 0.000223 Riboflavin [cytosol] + 0.209684 L-Serine [cytosol] + 0.000223 Siroheme [cytosol] + 0.004126 Sulfate [cytosol] + 0.006744 Spermidine [cytosol] + 9.8e-05 Succinyl-CoA [cytosol] + 0.000223 5,6,7,8-Tetrahydrofolate [cytosol] + 0.000223 Thiamine diphosphate [cytosol] + 0.246506 L-Threonine [cytosol] + 0.055234 L-Tryptophan [cytosol] + 0.133993 L-Tyrosine [cytosol] + 5.5e-05 Undecaprenyl diphosphate [cytosol] + 0.140101 UTP [cytosol] + 0.411184 L-Valine [cytosol] + 0.000324 Zinc [cytosol] => 53.95 ADP [cytosol] + 53.95 H+ [cytosol] + 53.9459 Phosphate [cytosol] + 0.749831 Diphosphate [cytosol] | several | - | - | -
E. coli biomass objective function (iJO1366) - core - with 53.95 GAM estimate | 0.000223 10-Formyltetrahydrofolate [cytosol] + 2.6e-05 [2Fe-2S] iron-sulfur cluster [cytosol] + 0.000223 2-Octaprenyl-6-hydroxyphenol [cytosol] + 0.00026 [4Fe-4S] iron-sulfur cluster [cytosol] + 0.513689 L-Alanine [cytosol] + 0.000223 S-Adenosyl-L-methionine [cytosol] + 0.295792 L-Arginine [cytosol] + 0.241055 L-Asparagine [cytosol] + 0.241055 L-Aspartate [cytosol] + 54.1248 ATP [cytosol] + 0.000122 Bis-molybdopterin guanine dinucleotide [cytosol] + 2e-06 Biotin [cytosol] + 0.005205 Calcium [cytosol] + 0.005205 Chloride [cytosol] + 0.000576 Coenzyme A [cytosol] + 2.5e-05 Co2+ [cytosol] + 0.133508 CTP [cytosol] + 0.000709 Copper [cytosol] + 0.09158 L-Cysteine [cytosol] + 0.026166 DATP [cytosol] + 0.027017 DCTP [cytosol] + 0.027017 DGTP [cytosol] + 0.026166 DTTP [cytosol] + 0.000223 Flavin adenine dinucleotide oxidized [cytosol] + 0.006715 Fe2+ [cytosol] + 0.007808 Iron (Fe3+) [cytosol] + 0.26316 L-Glutamine [cytosol] + 0.26316 L-Glutamate [cytosol] + 0.612638 Glycine [cytosol] + 0.215096 GTP [cytosol] + 48.6015 H2O [cytosol] + 0.094738 L-Histidine [cytosol] + 0.290529 L-Isoleucine [cytosol] + 0.195193 Potassium [cytosol] + 0.019456 KDO(2)-lipid IV(A) [extracellular space] + 0.450531 L-Leucine [cytosol] + 0.343161 L-Lysine [cytosol] + 0.153686 L-Methionine [cytosol] + 0.008675 Magnesium [cytosol] + 0.000223 5,10-Methylenetetrahydrofolate [cytosol] + 0.000691 Manganese [cytosol] + 7e-06 Molybdate [cytosol] + 0.013894 Two disacharide linked murein units, pentapeptide crosslinked tetrapeptide (A2pm->D-ala) (middle of chain) [periplasm] + 0.001831 Nicotinamide adenine dinucleotide [cytosol] + 0.000447 Nicotinamide adenine dinucleotide phosphate [cytosol] + 0.013013 Ammonium [cytosol] + 0.000323 Nickel [cytosol] + 0.017868 Phosphatidylethanolamine (dihexadecanoyl, n-C16:0) [cytosol] + 0.045946 Phosphatidylethanolamine (dihexadecanoyl, n-C16:0) [periplasm] + 0.054154 Phosphatidylethanolamine (dihexadec-9enoyl, n-C16:1) [cytosol] + 0.02106 Phosphatidylethanolamine (dihexadec-9enoyl, n-C16:1) [periplasm] + 0.185265 L-Phenylalanine [cytosol] + 0.000223 Protoheme [cytosol] + 0.221055 L-Proline [cytosol] + 0.000223 Pyridoxal 5'-phosphate [cytosol] + 0.000223 Riboflavin [cytosol] + 0.215792 L-Serine [cytosol] + 0.000223 Siroheme [cytosol] + 0.004338 Sulfate [cytosol] + 0.000223 5,6,7,8-Tetrahydrofolate [cytosol] + 0.000223 Thiamine diphosphate [cytosol] + 0.253687 L-Threonine [cytosol] + 0.056843 L-Tryptophan [cytosol] + 0.137896 L-Tyrosine [cytosol] + 5.5e-05 Undecaprenyl diphosphate [cytosol] + 0.144104 UTP [cytosol] + 0.423162 L-Valine [cytosol] + 0.000341 Zinc [cytosol] => 53.95 ADP [cytosol] + 53.95 H+ [cytosol] + 53.9457 Phosphate [cytosol] + 0.773903 Diphosphate [cytosol] | several | - | - | -
ATP maintenance requirement | ATP + H2O => ADP + H+ + Phosphate | cytosol | 3.6.1.5, 3.6.3.34, 3.6.3.20, 3.6.3.53, 3.6.3.8, 3.6.3.32, 3.6.4.12, 3.6.3.48, 3.6.3.40, 3.6.3.9, 3.6.3.23, 3.6.3.22, 3.6.3.54, 3.6.3.1, 3.6.1.8, 3.6.3.29, 3.6.3.17, 3.6.3.50, 3.6.3.39, 3.6.3.19, 3.6.3.4, 3.6.3.35, 3.6.3.16, 3.6.4.4, 3.6.3.37, 3.6.4.8, 3.6.3.31, 3.6.3.6, 3.6.4.5, 3.6.3.52, 3.6.3.2, 3.6.3.14, 3.6.3.51, 3.6.3.25, 3.6.3.38, 3.6.3.33, 3.6.3.43, 3.6.4.10, 3.6.4.13, 3.6.3.3, 3.6.3.10, 3.6.3.24, 3.6.3.44, 3.6.3.15, 3.6.3.5, 3.6.1.3, 3.6.1.15, 3.6.4.2, 3.6.4.3, 3.6.3.42, 3.6.3.11, 3.6.3.28, 3.6.3.30, 3.6.4.1, 3.6.4.11, 3.6.3.47, 3.6.4.6, 3.6.3.36, 3.6.3.21, 3.6.3.12, 3.6.3.18, 3.6.3.26, 3.6.3.27, 3.6.3.7, 3.6.4.9, 3.6.4.7, 3.6.3.46, 3.6.3.41, 3.6.3.49 | - | -
Nucleoside-triphosphatase (ATP) | ATP + H2O => ADP + H+ + Phosphate | cytosol | 3.6.1.5, 3.6.3.34, 3.6.3.20, 3.6.3.53, 3.6.3.8, 3.6.3.32, 3.6.4.12, 3.6.3.48, 3.6.3.40, 3.6.3.9, 3.6.3.23, 3.6.3.22, 3.6.3.54, 3.6.3.1, 3.6.1.8, 3.6.3.29, 3.6.3.17, 3.6.3.50, 3.6.3.39, 3.6.3.19, 3.6.3.4, 3.6.3.35, 3.6.3.16, 3.6.4.4, 3.6.3.37, 3.6.4.8, 3.6.3.31, 3.6.3.6, 3.6.4.5, 3.6.3.52, 3.6.3.2, 3.6.3.14, 3.6.3.51, 3.6.3.25, 3.6.3.38, 3.6.3.33, 3.6.3.43, 3.6.4.10, 3.6.4.13, 3.6.3.3, 3.6.3.10, 3.6.3.24, 3.6.3.44, 3.6.3.15, 3.6.3.5, 3.6.1.3, 3.6.1.15, 3.6.4.2, 3.6.4.3, 3.6.3.42, 3.6.3.11, 3.6.3.28, 3.6.3.30, 3.6.4.1, 3.6.4.11, 3.6.3.47, 3.6.4.6, 3.6.3.36, 3.6.3.21, 3.6.3.12, 3.6.3.18, 3.6.3.26, 3.6.3.27, 3.6.3.7, 3.6.4.9, 3.6.4.7, 3.6.3.46, 3.6.3.41, 3.6.3.49 | hscC or rsgA | -

Genes: hscC, rsgA